MNXR168495: reaction in the MetaNetX namespace

Reaction: CMP (MNXM1103302) + H(+) (MNXM1) + 1,2-di-(9Z-octadecenoyl)-sn-glycero-3-phosphoethanolamine (MNXM737425) = CDP-ethanolamine (MNXM1103456) + 1,2-di-(9Z-octadecenoyl)-glycerol (MNXM5401)
Mass and charge balanced.
Compounds:
- CMP (MNXM1103302; chebi:60377), C9H12N3O8P, charge -2, SMILES NC1=NC(=O)N([C@@H]2O[C@H](COP(=O)([O-])[O-])[C@@H](O)[C@H]2O)C=C1
- H(+) (MNXM1; mnx:PROTON), H, charge 1, SMILES [H+]
- 1,2-di-(9Z-octadecenoyl)-sn-glycero-3-phosphoethanolamine (MNXM737425; chebi:74986), C41H78NO8P, charge 0, SMILES CCCCCCCC/C=C\CCCCCCCC(=O)OC[C@H](COP(=O)([O-])OCC[NH3+])OC(=O)CCCCCCC/C=C\CCCCCCCC
- CDP-ethanolamine (MNXM1103456; chebi:57876), C11H19N4O11P2, charge -1, SMILES NC1=NC(=O)N([C@@H]2O[C@H](COP(=O)([O-])OP(=O)([O-])OCC[NH3+])[C@@H](O)[C@H]2O)C=C1
- 1,2-di-(9Z-octadecenoyl)-glycerol (MNXM5401; chebi:52323), C39H72O5, charge 0, SMILES CCCCCCCC/C=C\CCCCCCCC(=O)OCC(CO)OC(=O)CCCCCCC/C=C\CCCCCCCC

The same reaction in each source database:
- Rhea 44292: 1,2-di-(9Z-octadecenoyl)-glycerol + CDP-ethanolamine = 1,2-di-(9Z-octadecenoyl)-sn-glycero-3-phosphoethanolamine + CMP + H(+)
